Curated chemical-gene interactions, Comparative Toxicogenomics Database
Organism: Thalassoma pavo

Interactions in context:
- [HCRT protein modified form co-treated with the compound] affects the reaction [lead nitrate affects the expression of HCRTR1 mRNA] (PMID 23246865)
- [HCRT protein modified form co-treated with the compound] affects the susceptibility to lead nitrate (PMID 23246865)
- [HCRT protein modified form co-treated with lead nitrate co-treated with the compound] results in increased expression of HCRTR1 mRNA (PMID 23246865)
- lead nitrate affects the susceptibility to [the compound co-treated with HCRT protein modified form] (PMID 23246865)
- the compound affects the reaction [lead nitrate affects the expression of HCRTR1 mRNA] (PMID 23246865)
- [the compound co-treated with lead nitrate] affects the expression of HCRTR1 mRNA (PMID 23246865)

Effects on cell and tissue processes:
- the compound affects the reaction [lead nitrate results in decreased positive regulation of feeding behavior] (PMID 23246865)
- [the compound co-treated with lead nitrate] results in decreased positive regulation of feeding behavior (PMID 23246865)
- [HCRT protein modified form co-treated with the compound] affects the reaction [lead nitrate results in decreased positive regulation of feeding behavior] (PMID 23246865)
- the compound affects the reaction [lead nitrate results in increased swimming behavior] (PMID 23246865)
- [the compound co-treated with lead nitrate] results in increased swimming behavior (PMID 23246865)
- [HCRT protein modified form co-treated with the compound] affects the reaction [lead nitrate results in increased swimming behavior] (PMID 23246865)
- [HCRT protein modified form co-treated with lead nitrate co-treated with the compound] results in increased swimming behavior (PMID 23246865)

Compound: Bicuculline (MeSH D001640)
